Virtual Cell model, repository smgroves/VCell_Analysis: 02_23_26 CPC_metacentric_transition_MCF10A_chr19_PMP1

cloned from '02_23_26 CPC_metacentric_tensed_MCF10A_chr19_PMP1' owned by user aca9pw
cloned from '01_06_26 CPC_metacentric_relaxed_MCF10A_chr19_PMP1_CPCactive_newKcat' owned by user smgroves
cloned from '01_03_26 CPC_metacentric_relaxed_MCF10A_chr19_PMP1_CPCactive' owned by user aca9pw
cloned from '06_21_25 CPC_metacentric_relaxed_model' owned by user 234.rosee
cloned from '02_24_25 CPC_metacentric_relaxed_model' owned by user aca9pw
cloned from '10_16_23_CPC_relaxed_RefModel_128x64' owned by user smgroves
cloned from '08_21_23_CPC_relaxed_RefModel_Mps1_phos_Plk1a transactiv' owned by user aca9pw
cloned from 'sam_07_31_23_CPC_model_relaxed_IX_hdiffusion_LineGeometry_.01um' owned by user sampresman
cloned from '07_31_23_CPC_model_relaxed_IX_hdiffusion_LineGeometry_.02um_dslow' owned by user aca9pw
cloned from 'sam_07_17_23_CPC_model_relaxed_IX_hdiffusion_LineGeometry_.02um' owned by user sampresman
cloned from '06_14_23_CPC_model_relaxed_IX_kpps' owned by user aca9pw


Species
- HASPINi: initial vcField('_02_23_PMP1_relaxed', 'HASPINi', t_transition, 'Volume')
- HASPINa: initial vcField('_02_23_PMP1_relaxed', 'HASPINa', t_transition, 'Volume')
- PLK1a: initial vcField('_02_23_PMP1_relaxed', 'PLK1a', t_transition, 'Volume')
- H3: initial vcField('_02_23_PMP1_relaxed', 'H3', t_transition, 'Volume')
- pH3: initial vcField('_02_23_PMP1_relaxed', 'pH3', t_transition, 'Volume')
- pKNL1: initial vcField('_02_23_PMP1_relaxed', 'pKNL1', t_transition, 'Volume')
- BUB1a_pKNL1: initial vcField('_02_23_PMP1_relaxed', 'BUB1a_pKNL1', t_transition, 'Volume')
- BUB1a: initial vcField('_02_23_PMP1_relaxed', 'BUB1a', t_transition, 'Volume')
- H2A: initial vcField('_02_23_PMP1_relaxed', 'H2A', t_transition, 'Volume')
- pH2A: initial vcField('_02_23_PMP1_relaxed', 'pH2A', t_transition, 'Volume')
- BUB1a_his: initial vcField('_02_23_PMP1_relaxed', 'BUB1a_his', t_transition, 'Volume')
- SGO1: initial vcField('_02_23_PMP1_relaxed', 'SGO1', t_transition, 'Volume')
- pH2A_SGO1: initial vcField('_02_23_PMP1_relaxed', 'pH2A_SGO1', t_transition, 'Volume')
- CPCi: initial vcField('_02_23_PMP1_relaxed', 'CPCi', t_transition, 'Volume')
- pH3_CPCi: initial vcField('_02_23_PMP1_relaxed', 'pH3_CPCi', t_transition, 'Volume')
- pH2A_SGO1_CPCi: initial vcField('_02_23_PMP1_relaxed', 'pH2A_SGO1_CPCi', t_transition, 'Volume')
- CPCa: initial vcField('_02_23_PMP1_relaxed', 'CPCa', t_transition, 'Volume')
- pH3_CPCa: initial vcField('_02_23_PMP1_relaxed', 'pH3_CPCa', t_transition, 'Volume')
- pH2A_SGO1_CPCa: initial vcField('_02_23_PMP1_relaxed', 'pH2A_SGO1_CPCa', t_transition, 'Volume')
- PLK1i: initial vcField('_02_23_PMP1_relaxed', 'PLK1i', t_transition, 'Volume')
- TTKi: initial vcField('_02_23_PMP1_relaxed', 'TTKi', t_transition, 'Volume')
- pTTKi: initial vcField('_02_23_PMP1_relaxed', 'pTTKi', t_transition, 'Volume')
- TTKa: initial vcField('_02_23_PMP1_relaxed', 'TTKa', t_transition, 'Volume')
- pTTKa: initial vcField('_02_23_PMP1_relaxed', 'pTTKa', t_transition, 'Volume')
- NDC80: initial (Ndc80_availability * vcField('_02_23_PMP1_relaxed', 'NDC80', t_transition, 'Volume'))
- pNDC80: initial vcField('_02_23_PMP1_relaxed', 'pNDC80', t_transition, 'Volume')
- NDC80_TTKi: initial vcField('_02_23_PMP1_relaxed', 'NDC80_TTKi', t_transition, 'Volume')
- NDC80_pTTKi: initial vcField('_02_23_PMP1_relaxed', 'NDC80_pTTKi', t_transition, 'Volume')
- pNDC80_TTKi: initial vcField('_02_23_PMP1_relaxed', 'pNDC80_TTKi', t_transition, 'Volume')
- pNDC80_pTTKi: initial vcField('_02_23_PMP1_relaxed', 'pNDC80_pTTKi', t_transition, 'Volume')
- NDC80_TTKa: initial vcField('_02_23_PMP1_relaxed', 'NDC80_TTKa', t_transition, 'Volume')
- NDC80_pTTKa: initial vcField('_02_23_PMP1_relaxed', 'NDC80_pTTKa', t_transition, 'Volume')
- pNDC80_TTKa: initial vcField('_02_23_PMP1_relaxed', 'pNDC80_TTKa', t_transition, 'Volume')
- pNDC80_pTTKa: initial vcField('_02_23_PMP1_relaxed', 'pNDC80_pTTKa', t_transition, 'Volume')
- KNL1: initial vcField('_02_23_PMP1_relaxed', 'KNL1', t_transition, 'Volume')
- SGO1_CPCi: initial vcField('_02_23_PMP1_relaxed', 'SGO1_CPCi', t_transition, 'Volume')
- SGO1_CPCa: initial vcField('_02_23_PMP1_relaxed', 'SGO1_CPCa', t_transition, 'Volume')
- H3_CPCi: initial vcField('_02_23_PMP1_relaxed', 'H3_CPCi', t_transition, 'Volume')
- H3_CPCa: initial vcField('_02_23_PMP1_relaxed', 'H3_CPCa', t_transition, 'Volume')
- I: initial vcField('_02_23_PMP1_relaxed', 'I', t_transition, 'Volume')
- H3S10rep: initial vcField('_02_23_PMP1_relaxed', 'H3S10rep', t_transition, 'Volume')
- pH3S10rep: initial vcField('_02_23_PMP1_relaxed', 'pH3S10rep', t_transition, 'Volume')
- NDC80rep: initial (Ndc80_availability * vcField('_02_23_PMP1_relaxed', 'NDC80rep', t_transition, 'Volume'))
- pNDC80rep: initial vcField('_02_23_PMP1_relaxed', 'pNDC80rep', t_transition, 'Volume')

Reactions
1. HASPIN_activation_PLK1a: HASPINi => HASPINa
   modifier: PLK1a
   rate = ((Vmax * HASPINi) / (Km + HASPINi))
   with Km = KmPLK1 uM, Vmax = (kcatPLK1 * PLK1a) uM.s-1
   in chr
2. HASPIN_deactivation: HASPINa => HASPINi
   rate = ((Kf * HASPINa) - (Kr * HASPINi))
   with Kf = kpp s-1, Kr = 0 s-1
   in chr
3. H3_phos_HASPINa: H3 <=> pH3
   modifier: HASPINa
   rate = ((Vmax * H3) / (Km + H3))
   with Km = 2.391 uM, Vmax = (kcat * HASPINa) uM.s-1, kcat = kcatH3 s-1
   in chr
4. pH3_dephos: pH3 => H3
   rate = ((Kf * pH3) - (Kr * H3))
   with Kf = kpp s-1, Kr = 0 s-1
   in chr
5. pKNL1_BUB1a_binding: pKNL1 + BUB1a => BUB1a_pKNL1
   rate = (((Kf * pKNL1) * BUB1a) - (Kr * BUB1a_pKNL1))
   with Kf = kbind s-1.uM-1, Kr = 0 s-1
   in chr
6. H2A_phos_BUB1a_BUB1a:his_BUB1a:pKNL1: H2A <=> pH2A
   modifiers: I, BUB1a, BUB1a_his, BUB1a_pKNL1
   rate = ((Vmax * H2A) / (Km + H2A))
   with Km = (Km_app * (1.0 + (I / ki))) uM, Vmax = (kcat * (BUB1a + BUB1a_his + BUB1a_pKNL1)) uM.s-1, kcat = kcatH2A s-1
   in chr
7. pH2A_dephos: pH2A => H2A
   rate = ((Kf * pH2A) - (Kr * H2A))
   with Kf = kpp s-1, Kr = 0 s-1
   in chr
8. BUB1a:pKNL1_unbinding: BUB1a_pKNL1 => BUB1a_his + pKNL1
   rate = ((Kf * BUB1a_pKNL1) - ((Kr * BUB1a_his) * pKNL1))
   with Kf = (kbind * Kd) s-1, Kr = 0 s-1.uM-1, Kd = 34.8 uM
   in chr
9. BUB1a:his_release: BUB1a_his => BUB1a
   rate = ((Kf * BUB1a_his) - (Kr * BUB1a))
   with Kf = (kbind * Kd) s-1, Kr = 0 s-1, Kd = 1 uM
   in chr
10. pH2A_SGO1_binding: pH2A + SGO1 <=> pH2A_SGO1
   rate = (((Kf * pH2A) * SGO1) - (Kr * pH2A_SGO1))
   with Kf = kbind s-1.uM-1, Kr = (Kf * KdpH2ASgo1) s-1
   in chr
11. pH3_CPCi_binding: CPCi + pH3 <=> pH3_CPCi
   rate = (((Kf * CPCi) * pH3) - (Kr * pH3_CPCi))
   with Kf = kbind s-1.uM-1, Kr = (Kf * KdpH3) s-1
   in chr
12. pH2A:SGO1_CPCi_binding: pH2A_SGO1 + CPCi <=> pH2A_SGO1_CPCi
   rate = (((Kf * pH2A_SGO1) * CPCi) - (Kr * pH2A_SGO1_CPCi))
   with Kf = kbind s-1.uM-1, Kr = (Kf * KdSgo1) s-1
   in chr
13. CPC_cis_activation: CPCi <=> CPCa
   rate = ((Kf * CPCi) - (Kr * CPCa))
   with Kf = kcisCPC s-1, Kr = kppCPC s-1
   in chr
14. pH3:CPC_cis_activation: pH3_CPCi <=> pH3_CPCa
   rate = ((Kf * pH3_CPCi) - (Kr * pH3_CPCa))
   with Kf = kcisCPC s-1, Kr = kppCPC s-1
   in chr
15. pH2A:SGO1:CPC_cis_activation: pH2A_SGO1_CPCi <=> pH2A_SGO1_CPCa
   rate = ((Kf * pH2A_SGO1_CPCi) - (Kr * pH2A_SGO1_CPCa))
   with Kf = kcisCPC s-1, Kr = kppCPC s-1
   in chr
16. CPC_trans_activation_panCPCa: CPCi <=> CPCa
   modifiers: H3_CPCa, pH3_CPCa, SGO1_CPCa, pH2A_SGO1_CPCa
   rate = ((Vmax * CPCi) / (Km + CPCi))
   with Km = KmCPC uM, Vmax = (kcatCPC * (CPCa + H3_CPCa + pH3_CPCa + SGO1_CPCa + pH2A_SGO1_CPCa)) uM.s-1
   in chr
17. pH3:CPC_trans_activation_panCPCa: pH3_CPCi <=> pH3_CPCa
   modifiers: CPCa, H3_CPCa, SGO1_CPCa, pH2A_SGO1_CPCa
   rate = ((Vmax * pH3_CPCi) / (Km + pH3_CPCi))
   with Km = KmCPC uM, Vmax = (kcatCPC * (CPCa + H3_CPCa + pH3_CPCa + SGO1_CPCa + pH2A_SGO1_CPCa)) uM.s-1
   in chr
18. pH2A:SGO1:CPC_trans_activation_panCPCa: pH2A_SGO1_CPCi <=> pH2A_SGO1_CPCa
   modifiers: CPCa, H3_CPCa, pH3_CPCa, SGO1_CPCa
   rate = ((Vmax * pH2A_SGO1_CPCi) / (Km + pH2A_SGO1_CPCi))
   with Km = KmCPC uM, Vmax = (kcatCPC * (CPCa + H3_CPCa + pH3_CPCa + SGO1_CPCa + pH2A_SGO1_CPCa)) uM.s-1
   in chr
19. pH3_CPCa_binding: pH3 + CPCa <=> pH3_CPCa
   rate = (((Kf * pH3) * CPCa) - (Kr * pH3_CPCa))
   with Kf = kbind s-1.uM-1, Kr = (Kf * KdpH3) s-1
   in chr
20. pH2A:SGO1_CPCa_binding: pH2A_SGO1 + CPCa <=> pH2A_SGO1_CPCa
   rate = (((Kf * pH2A_SGO1) * CPCa) - (Kr * pH2A_SGO1_CPCa))
   with Kf = kbind s-1.uM-1, Kr = (Kf * KdSgo1) s-1
   in chr
21. PLK1_activation_panCPCa: PLK1i <=> PLK1a
   modifiers: CPCa, H3_CPCa, pH3_CPCa, SGO1_CPCa, pH2A_SGO1_CPCa
   rate = ((Vmax * PLK1i) / (Km + PLK1i))
   with Km = KmCPCsub uM, Vmax = (kcatCPCsub * (CPCa + H3_CPCa + pH3_CPCa + SGO1_CPCa + pH2A_SGO1_CPCa)) uM.s-1
   in chr
22. PLK1_deactivation: PLK1a => PLK1i
   rate = ((Kf * PLK1a) - (Kr * PLK1i))
   with Kf = kpp s-1, Kr = 0 s-1
   in chr
23. TTKi_phos_panCPCa: TTKi <=> pTTKi
   modifiers: CPCa, H3_CPCa, pH3_CPCa, SGO1_CPCa, pH2A_SGO1_CPCa
   rate = ((Vmax * TTKi) / (Km + TTKi))
   with Km = KmCPCsub uM, Vmax = (kcatCPCsub * (CPCa + H3_CPCa + pH3_CPCa + SGO1_CPCa + pH2A_SGO1_CPCa)) uM.s-1
   in chr
24. pTTKi_dephos: pTTKi => TTKi
   rate = ((Kf * pTTKi) - (Kr * TTKi))
   with Kf = kpp s-1, Kr = 0 s-1
   in chr
25. TTKa_phos_panCPCa: TTKa <=> pTTKa
   modifiers: CPCa, H3_CPCa, pH3_CPCa, SGO1_CPCa, pH2A_SGO1_CPCa
   rate = ((Vmax * TTKa) / (Km + TTKa))
   with Km = KmCPCsub uM, Vmax = (kcatCPCsub * (CPCa + H3_CPCa + pH3_CPCa + SGO1_CPCa + pH2A_SGO1_CPCa)) uM.s-1
   in chr
26. pTTKa_dephos: pTTKa => TTKa
   rate = ((Kf * pTTKa) - (Kr * TTKa))
   with Kf = kpp s-1, Kr = 0 s-1
   in chr
27. NDC80_phos_panCPCa: NDC80 <=> pNDC80
   modifiers: CPCa, H3_CPCa, pH3_CPCa, SGO1_CPCa, pH2A_SGO1_CPCa
   rate = ((Vmax * NDC80) / (Km + NDC80))
   with Km = KmCPCsub uM, Vmax = (kcatCPCsub * (CPCa + H3_CPCa + pH3_CPCa + SGO1_CPCa + pH2A_SGO1_CPCa)) uM.s-1
   in chr
28. pNDC80_dephos: pNDC80 => NDC80
   rate = ((Kf * pNDC80) - (Kr * NDC80))
   with Kf = kppKT s-1, Kr = 0 s-1
   in chr
29. NDC80_TTKi_binding: TTKi + NDC80 <=> NDC80_TTKi
   rate = (((Kf * TTKi) * NDC80) - (Kr * NDC80_TTKi))
   with Kf = kbind s-1.uM-1, Kr = (Kf * KdpNDC80TTK * phiNdc80) s-1
   in chr
30. NDC80_pTTKi_binding: pTTKi + NDC80 <=> NDC80_pTTKi
   rate = (((Kf * pTTKi) * NDC80) - (Kr * NDC80_pTTKi))
   with Kf = kbind s-1.uM-1, Kr = (Kf * KdpNDC80pTTK * phiNdc80) s-1
   in chr
31. pNDC80_TTKi_binding: pNDC80 + TTKi <=> pNDC80_TTKi
   rate = (((Kf * pNDC80) * TTKi) - (Kr * pNDC80_TTKi))
   with Kf = kbind s-1.uM-1, Kr = (Kf * KdpNDC80TTK) s-1
   in chr
32. pNDC80_pTTKi_binding: pTTKi + pNDC80 <=> pNDC80_pTTKi
   rate = (((Kf * pTTKi) * pNDC80) - (Kr * pNDC80_pTTKi))
   with Kf = kbind s-1.uM-1, Kr = (Kf * KdpNDC80pTTK) s-1
   in chr
33. NDC80_TTKa_binding: NDC80 + TTKa <=> NDC80_TTKa
   rate = (((Kf * NDC80) * TTKa) - (Kr * NDC80_TTKa))
   with Kf = kbind s-1.uM-1, Kr = (Kf * KdpNDC80TTK * phiNdc80) s-1
   in chr
34. NDC80_pTTKa_binding: pTTKa + NDC80 <=> NDC80_pTTKa
   rate = (((Kf * pTTKa) * NDC80) - (Kr * NDC80_pTTKa))
   with Kf = kbind s-1.uM-1, Kr = (Kf * KdpNDC80pTTK * phiNdc80) s-1
   in chr
35. pNDC80_TTKa_binding: TTKa + pNDC80 <=> pNDC80_TTKa
   rate = (((Kf * TTKa) * pNDC80) - (Kr * pNDC80_TTKa))
   with Kf = kbind s-1.uM-1, Kr = (Kf * KdpNDC80TTK) s-1
   in chr
36. pNDC80_pTTKa_binding: pNDC80 + pTTKa <=> pNDC80_pTTKa
   rate = (((Kf * pNDC80) * pTTKa) - (Kr * pNDC80_pTTKa))
   with Kf = kbind s-1.uM-1, Kr = (Kf * KdpNDC80pTTK) s-1
   in chr
37. NDC80:TTK_cis_activation: NDC80_TTKi <=> NDC80_TTKa
   rate = ((Kf * NDC80_TTKi) - (Kr * NDC80_TTKa))
   with Kf = kcisTTK s-1, Kr = kppKT s-1
   in chr
38. pNDC80:TTK_cis_activation: pNDC80_TTKi <=> pNDC80_TTKa
   rate = ((Kf * pNDC80_TTKi) - (Kr * pNDC80_TTKa))
   with Kf = kcisTTK s-1, Kr = kppKT s-1
   in chr
39. NDC80:pTTK_cis_activation: pNDC80_pTTKi <=> pNDC80_pTTKa
   rate = ((Kf * pNDC80_pTTKi) - (Kr * pNDC80_pTTKa))
   with Kf = kcisTTK s-1, Kr = kppKT s-1
   in chr
40. pNDC80:pTTK_cis_activation: pNDC80_pTTKi <=> pNDC80_pTTKa
   rate = ((Kf * pNDC80_pTTKi) - (Kr * pNDC80_pTTKa))
   with Kf = kcisTTK s-1, Kr = kppKT s-1
   in chr
41. NDC80:TTK_trans_activation: NDC80_TTKi <=> NDC80_TTKa
   modifiers: TTKa, pTTKa, NDC80_pTTKa, pNDC80_TTKa, pNDC80_pTTKa
   rate = ((Vmax * NDC80_TTKi) / (Km + NDC80_TTKi))
   with Km = KmTTK uM, Vmax = (kcatTTK * (TTKa + pTTKa + NDC80_TTKa + NDC80_pTTKa + pNDC80_TTKa + pNDC80_pTTKa)) uM.s-1
   in chr
42. pNDC80:TTK_trans_activation: pNDC80_TTKi <=> pNDC80_TTKa
   modifiers: TTKa, pTTKa, NDC80_TTKa, NDC80_pTTKa, pNDC80_pTTKa
   rate = ((Vmax * pNDC80_TTKi) / (Km + pNDC80_TTKi))
   with Km = KmTTK uM, Vmax = (kcatTTK * (TTKa + pTTKa + NDC80_TTKa + NDC80_pTTKa + pNDC80_TTKa + pNDC80_pTTKa)) uM.s-1
   in chr
43. NDC80:pTTK_trans_activation: NDC80_pTTKi <=> NDC80_pTTKa
   modifiers: TTKa, pTTKa, NDC80_TTKa, pNDC80_TTKa, pNDC80_pTTKa
   rate = ((Vmax * NDC80_pTTKi) / (Km + NDC80_pTTKi))
   with Km = KmTTK uM, Vmax = (kcatTTK * (TTKa + pTTKa + NDC80_TTKa + NDC80_pTTKa + pNDC80_TTKa + pNDC80_pTTKa)) uM.s-1
   in chr
44. pNDC80:pTTK_trans_activation: pNDC80_pTTKi <=> pNDC80_pTTKa
   modifiers: TTKa, pTTKa, NDC80_TTKa, NDC80_pTTKa, pNDC80_TTKa
   rate = ((Vmax * pNDC80_pTTKi) / (Km + pNDC80_pTTKi))
   with Km = KmTTK uM, Vmax = (kcatTTK * (TTKa + pTTKa + NDC80_TTKa + NDC80_pTTKa + pNDC80_TTKa + pNDC80_pTTKa)) uM.s-1
   in chr
45. KNL1_phos_panTTK: KNL1 <=> pKNL1
   modifiers: TTKa, pTTKa, NDC80_TTKa, NDC80_pTTKa, pNDC80_TTKa, pNDC80_pTTKa
   rate = ((Vmax * KNL1) / (Km + KNL1))
   with Km = kmTTKsub uM, Vmax = (kcatTTKsub * (TTKa + pTTKa + NDC80_TTKa + NDC80_pTTKa + pNDC80_TTKa + pNDC80_pTTKa)) uM.s-1
   in chr
46. pKNL1_dephos: pKNL1 => KNL1
   rate = ((Kf * pKNL1) - (Kr * KNL1))
   with Kf = kppKT s-1, Kr = 0 s-1
   in chr
47. TTKa_input: (nothing) => TTKa
   rate = ((kpp * (TTK_ic * TTKa_frac)) * input)
   in chr
48. PLK1a_input: (nothing) => PLK1a
   rate = ((kpp * (PLK1_ic * PLK1a_frac)) * input)
   in chr
49. TTK_cis_activation: TTKi <=> TTKa
   rate = ((Kf * TTKi) - (Kr * TTKa))
   with Kf = kcisTTK s-1, Kr = kpp s-1
   in chr
50. pTTK_cis_activation: pTTKi <=> pTTKa
   rate = ((Kf * pTTKi) - (Kr * pTTKa))
   with Kf = kcisTTK s-1, Kr = kpp s-1
   in chr
51. TTKi_output: TTKi => (nothing)
   rate = ((kpp * (TTK_ic * TTKa_frac)) * output)
   in chr
52. Plk1i_output: PLK1i => (nothing)
   rate = ((kpp * (PLK1_ic * PLK1a_frac)) * output)
   in chr
53. TTKi_phos_PLK1a: TTKi <=> pTTKi
   modifier: PLK1a
   rate = ((Vmax * TTKi) / (Km + TTKi))
   with Km = KmPLK1 uM, Vmax = (kcatPLK1 * PLK1a) uM.s-1
   in chr
54. TTKa_phos_PLK1a: TTKa <=> pTTKa
   modifier: PLK1a
   rate = ((Vmax * TTKa) / (Km + TTKa))
   with Km = KmPLK1 uM, Vmax = (kcatPLK1 * PLK1a) uM.s-1
   in chr
55. TTK_trans_activation: TTKi <=> TTKa
   modifiers: pTTKa, NDC80_TTKa, NDC80_pTTKa, pNDC80_TTKa, pNDC80_pTTKa
   rate = ((Vmax * TTKi) / (Km + TTKi))
   with Km = KmTTK uM, Vmax = (kcatTTK * (TTKa + pTTKa + NDC80_TTKa + NDC80_pTTKa + pNDC80_TTKa + pNDC80_pTTKa)) uM.s-1
   in chr
56. pTTK_trans_activation: pTTKi <=> pTTKa
   modifiers: TTKa, NDC80_TTKa, NDC80_pTTKa, pNDC80_TTKa, pNDC80_pTTKa
   rate = ((Vmax * pTTKi) / (Km + pTTKi))
   with Km = KmTTK uM, Vmax = (kcatTTK * (TTKa + pTTKa + NDC80_TTKa + NDC80_pTTKa + pNDC80_TTKa + pNDC80_pTTKa)) uM.s-1
   in chr
57. KNL1_phos_PLK1a: KNL1 <=> pKNL1
   modifier: PLK1a
   rate = ((Vmax * KNL1) / (Km + KNL1))
   with Km = KmPLK1 uM, Vmax = (kcatPLK1 * PLK1a) uM.s-1
   in chr
58. HASPIN_activation_panCPCa: HASPINi <=> HASPINa
   modifiers: CPCa, H3_CPCa, pH3_CPCa, SGO1_CPCa, pH2A_SGO1_CPCa
   rate = ((Vmax * HASPINi) / (Km + HASPINi))
   with Km = KmCPCsub uM, Vmax = (kcatCPCsub * (CPCa + H3_CPCa + pH3_CPCa + SGO1_CPCa + pH2A_SGO1_CPCa)) uM.s-1
   in chr
59. SGO1_CPCi_binding: SGO1 + CPCi <=> SGO1_CPCi
   rate = (((Kf * SGO1) * CPCi) - (Kr * SGO1_CPCi))
   with Kf = kbind s-1.uM-1, Kr = (Kf * KdSgo1) s-1
   in chr
60. SGO1:CPCi_pH2A_binding: SGO1_CPCi + pH2A <=> pH2A_SGO1_CPCi
   rate = (((Kf * SGO1_CPCi) * pH2A) - (Kr * pH2A_SGO1_CPCi))
   with Kf = kbind s-1.uM-1, Kr = (Kf * KdpH2ASgo1) s-1
   in chr
61. SGO1_CPCa_binding: SGO1 + CPCa <=> SGO1_CPCa
   rate = (((Kf * SGO1) * CPCa) - (Kr * SGO1_CPCa))
   with Kf = kbind s-1.uM-1, Kr = (Kf * KdSgo1) s-1
   in chr
62. SGO1:CPCa_pH2A_binding: SGO1_CPCa + pH2A <=> pH2A_SGO1_CPCa
   rate = (((Kf * SGO1_CPCa) * pH2A) - (Kr * pH2A_SGO1_CPCa))
   with Kf = kbind s-1.uM-1, Kr = (Kf * KdpH2ASgo1) s-1
   in chr
63. SGO1:CPC_cis_activation: SGO1_CPCi <=> SGO1_CPCa
   rate = ((Kf * SGO1_CPCi) - (Kr * SGO1_CPCa))
   with Kf = kcisCPC s-1, Kr = kppCPC s-1
   in chr
64. SGO1:CPC_trans_activation_panCPCa: SGO1_CPCi <=> SGO1_CPCa
   modifiers: CPCa, H3_CPCa, pH3_CPCa, pH2A_SGO1_CPCa
   rate = ((Vmax * SGO1_CPCi) / (Km + SGO1_CPCi))
   with Km = KmCPC uM, Vmax = (kcatCPC * (CPCa + H3_CPCa + pH3_CPCa + SGO1_CPCa + pH2A_SGO1_CPCa)) uM.s-1
   in chr
65. H3_CPCi_binding: H3 + CPCi <=> H3_CPCi
   rate = (((Kf * H3) * CPCi) - (Kr * H3_CPCi))
   with Kf = kbind s-1.uM-1, Kr = (Kf * KdH3) s-1
   in chr
66. H3:CPC_cis_activation: H3_CPCi <=> H3_CPCa
   rate = ((Kf * H3_CPCi) - (Kr * H3_CPCa))
   with Kf = kcisCPC s-1, Kr = kppCPC s-1
   in chr
67. H3:CPC_trans_activation_panCPCa: H3_CPCi <=> H3_CPCa
   modifiers: CPCa, pH3_CPCa, SGO1_CPCa, pH2A_SGO1_CPCa
   rate = ((Vmax * H3_CPCi) / (Km + H3_CPCi))
   with Km = KmCPC uM, Vmax = (kcatCPC * (CPCa + H3_CPCa + pH3_CPCa + SGO1_CPCa + pH2A_SGO1_CPCa)) uM.s-1
   in chr
68. H3_CPCa_binding: H3 + CPCa <=> H3_CPCa
   rate = (((Kf * H3) * CPCa) - (Kr * H3_CPCa))
   with Kf = kbind s-1.uM-1, Kr = (Kf * KdH3) s-1
   in chr
69. NDC80:TTKi_phos_panCPCa: NDC80_TTKi <=> pNDC80_TTKi
   modifiers: CPCa, H3_CPCa, pH3_CPCa, SGO1_CPCa, pH2A_SGO1_CPCa
   rate = ((Vmax * NDC80_TTKi) / (Km + NDC80_TTKi))
   with Km = KmCPCsub uM, Vmax = (kcatCPCsub * (CPCa + H3_CPCa + pH3_CPCa + SGO1_CPCa + pH2A_SGO1_CPCa)) uM.s-1
   in chr
70. NDC80:pTTKi_phos_panCPCa: NDC80_pTTKi <=> pNDC80_pTTKi
   modifiers: CPCa, H3_CPCa, pH3_CPCa, SGO1_CPCa, pH2A_SGO1_CPCa
   rate = ((Vmax * NDC80_pTTKi) / (Km + NDC80_pTTKi))
   with Km = KmCPCsub uM, Vmax = (kcatCPCsub * (CPCa + H3_CPCa + pH3_CPCa + SGO1_CPCa + pH2A_SGO1_CPCa)) uM.s-1
   in chr
71. NDC80:pTTKa_phos_panCPCa: NDC80_pTTKa <=> pNDC80_pTTKa
   modifiers: CPCa, H3_CPCa, pH3_CPCa, SGO1_CPCa, pH2A_SGO1_CPCa
   rate = ((Vmax * NDC80_pTTKa) / (Km + NDC80_pTTKa))
   with Km = KmCPCsub uM, Vmax = (kcatCPCsub * (CPCa + H3_CPCa + pH3_CPCa + SGO1_CPCa + pH2A_SGO1_CPCa)) uM.s-1
   in chr
72. pNDC80:TTKi_dephos: pNDC80_TTKi => NDC80_TTKi
   rate = ((Kf * pNDC80_TTKi) - (Kr * NDC80_TTKi))
   with Kf = kppKT s-1, Kr = 0 s-1
   in chr
73. NDC80:TTKi_phosalt_panCPCa: NDC80_TTKi <=> NDC80_pTTKi
   modifiers: CPCa, H3_CPCa, pH3_CPCa, SGO1_CPCa, pH2A_SGO1_CPCa
   rate = ((Vmax * NDC80_TTKi) / (Km + NDC80_TTKi))
   with Km = KmCPCsub uM, Vmax = (kcatCPCsub * (CPCa + H3_CPCa + pH3_CPCa + SGO1_CPCa + pH2A_SGO1_CPCa)) uM.s-1
   in chr
74. NDC80:pTTKi_dephos: NDC80_pTTKi => NDC80_TTKi
   rate = ((Kf * NDC80_pTTKi) - (Kr * NDC80_TTKi))
   with Kf = kppKT s-1, Kr = 0 s-1
   in chr
75. NDC80:TTKi_phos_PLK1a: NDC80_TTKi <=> NDC80_pTTKi
   modifier: PLK1a
   rate = ((Vmax * NDC80_TTKi) / (Km + NDC80_TTKi))
   with Km = KmPLK1 uM, Vmax = (kcatPLK1 * PLK1a) uM.s-1
   in chr
76. pNDC80:pTTKi_dephos: pNDC80_pTTKi => NDC80_pTTKi
   rate = ((Kf * pNDC80_pTTKi) - (Kr * NDC80_pTTKi))
   with Kf = kppKT s-1, Kr = 0 s-1
   in chr
77. pNDC80:pTTKi_dephosalt: pNDC80_pTTKi => pNDC80_TTKi
   rate = ((Kf * pNDC80_pTTKi) - (Kr * pNDC80_TTKi))
   with Kf = kppKT s-1, Kr = 0 s-1
   in chr
78. pNDC80:TTKa_dephos: pNDC80_TTKa => NDC80_TTKa
   rate = ((Kf * pNDC80_TTKa) - (Kr * NDC80_TTKa))
   with Kf = kppKT s-1, Kr = 0 s-1
   in chr
79. NDC80:TTKa_phosalt_panCPCa: NDC80_TTKa <=> NDC80_pTTKa
   modifiers: CPCa, H3_CPCa, pH3_CPCa, SGO1_CPCa, pH2A_SGO1_CPCa
   rate = ((Vmax * NDC80_TTKa) / (Km + NDC80_TTKa))
   with Km = KmCPCsub uM, Vmax = (kcatCPCsub * (CPCa + H3_CPCa + pH3_CPCa + SGO1_CPCa + pH2A_SGO1_CPCa)) uM.s-1
   in chr
80. NDC80:pTTKa_dephos: NDC80_pTTKa => NDC80_TTKa
   rate = ((Kf * NDC80_pTTKa) - (Kr * NDC80_TTKa))
   with Kf = kppKT s-1, Kr = 0 s-1
   in chr
81. NDC80:TTKa_phos_PLK1a: NDC80_TTKa <=> NDC80_pTTKa
   modifier: PLK1a
   rate = ((Vmax * NDC80_TTKa) / (Km + NDC80_TTKa))
   with Km = KmPLK1 uM, Vmax = (kcatPLK1 * PLK1a) uM.s-1
   in chr
82. pNDC80:pTTKa_dephos: pNDC80_pTTKa => NDC80_pTTKa
   rate = ((Kf * pNDC80_pTTKa) - (Kr * NDC80_pTTKa))
   with Kf = kppKT s-1, Kr = 0 s-1
   in chr
83. pNDC80:pTTKa_dephosalt: pNDC80_pTTKa => pNDC80_TTKa
   rate = ((Kf * pNDC80_pTTKa) - (Kr * pNDC80_TTKa))
   with Kf = kppKT s-1, Kr = 0 s-1
   in chr
84. pNDC80:TTKa_phos_panCPCa: pNDC80_TTKa <=> pNDC80_pTTKa
   modifiers: CPCa, H3_CPCa, pH3_CPCa, SGO1_CPCa, pH2A_SGO1_CPCa
   rate = ((Vmax * pNDC80_TTKa) / (Km + pNDC80_TTKa))
   with Km = KmCPCsub uM, Vmax = (kcatCPCsub * (CPCa + H3_CPCa + pH3_CPCa + SGO1_CPCa + pH2A_SGO1_CPCa)) uM.s-1
   in chr
85. pNDC80:TTKa_phos_PLK1a: pNDC80_TTKa <=> pNDC80_pTTKa
   modifier: PLK1a
   rate = ((Vmax * pNDC80_TTKa) / (Km + pNDC80_TTKa))
   with Km = KmPLK1 uM, Vmax = (kcatPLK1 * PLK1a) uM.s-1
   in chr
86. pNDC80:TTKi_phos_panCPCa: pNDC80_TTKi <=> pNDC80_pTTKi
   modifiers: CPCa, H3_CPCa, pH3_CPCa, SGO1_CPCa, pH2A_SGO1_CPCa
   rate = ((Vmax * pNDC80_TTKi) / (Km + pNDC80_TTKi))
   with Km = KmCPCsub uM, Vmax = (kcatCPCsub * (CPCa + H3_CPCa + pH3_CPCa + SGO1_CPCa + pH2A_SGO1_CPCa)) uM.s-1
   in chr
87. pNDC80:TTKi_phos_PLK1a: pNDC80_TTKi <=> pNDC80_pTTKi
   modifier: PLK1a
   rate = ((Vmax * pNDC80_TTKi) / (Km + pNDC80_TTKi))
   with Km = KmPLK1 uM, Vmax = (kcatPLK1 * PLK1a) uM.s-1
   in chr
88. NDC80:TTKa_phos_panCPCa: NDC80_TTKa => pNDC80_TTKa
   modifiers: CPCa, H3_CPCa, pH3_CPCa, SGO1_CPCa, pH2A_SGO1_CPCa
   rate = ((Vmax * NDC80_TTKa) / (Km + NDC80_TTKa))
   with Km = KmCPCsub uM, Vmax = (kcatCPCsub * (CPCa + H3_CPCa + pH3_CPCa + SGO1_CPCa + pH2A_SGO1_CPCa)) uM.s-1
   in chr
89. H3S10rep_phos_panCPCa: H3S10rep <=> pH3S10rep
   modifiers: CPCa, H3_CPCa, pH3_CPCa, SGO1_CPCa, pH2A_SGO1_CPCa
   rate = ((Vmax * H3S10rep) / (Km + H3S10rep))
   with Km = KmCPCsub uM, Vmax = (kcatCPCsub * (CPCa + H3_CPCa + pH3_CPCa + SGO1_CPCa + pH2A_SGO1_CPCa)) uM.s-1
   in chr
90. pH3S10rep_dephos: pH3S10rep => H3S10rep
   rate = ((Kf * pH3S10rep) - (Kr * H3S10rep))
   with Kf = kpp s-1, Kr = 0 s-1
   in chr
91. NDC80rep_phos_panCPCa: NDC80rep <=> pNDC80rep
   modifiers: CPCa, H3_CPCa, pH3_CPCa, SGO1_CPCa, pH2A_SGO1_CPCa
   rate = ((Vmax * NDC80rep) / (Km + NDC80rep))
   with Km = KmCPCsub uM, Vmax = (kcatCPCsub * (CPCa + H3_CPCa + pH3_CPCa + SGO1_CPCa + pH2A_SGO1_CPCa)) uM.s-1
   in chr
92. pNDC80rep_dephos: pNDC80rep => NDC80rep
   rate = ((Kf * pNDC80rep) - (Kr * NDC80rep))
   with Kf = kppKT s-1, Kr = 0 s-1
   in chr

Parameters
kpp = 0.01 s-1; HASPIN_ic = (((HASPIN_copiespc * chrN_scaling) / avogadrosnumber) * (mol2umol / (has_vol * cum2liter))) uM; Dimmob = 0 um2.s-1; Dcyt = 10 um2.s-1; PLK1_ic = (((PLK1_copiespc * chrN_scaling) / avogadrosnumber) * (mol2umol / (cyt_vol * cum2liter))) uM; PLK1a_frac = 0.1; kcatCPC = 0.013 s-1; KmCPC = 97 uM; kin_y1 = ((chrH * 0.5) - (kinH * 0.5)) um; chrH = 3.6 um; chrW = 1.3 um; kinH = 0.3 um
kinW = 0.075 um; Histone_ic = (max_nucleosome * 2.0 * nucleosome_acces * condensation_state) uM; kin_y2 = ((chrH * 0.5) + (kinH * 0.5)) um; L_kin_x2 = (x_mid - (KK_disSim / 2.0)) um; x_mid = (chrW / 2.0) um; KK_disRef = 0.575 um; R_kin_x1 = (x_mid + (KK_disSim / 2.0)) um; L_kin_x1 = edge um; R_kin_x2 = (x_mid + (KK_disSim / 2.0) + kinW) um; Histone_densadj = (KK_disRef / KK_disSim); Dslow = (Dapp * alpha * ((t + t_step) ^ (alpha - 1.0))) um2.s-1; hasW = 0.1 um
hasH = chrH um; KK_disSim = 1.15 um; kbind = 0.2 uM-1.s-1; kppKT = 0.01 s-1; KNL1_ic = ((KNL1_copiespc / avogadrosnumber) * (mol2umol / (chr_number * kin_vol * cum2liter))) uM; SGO1_ic = (((SGO1_copiespc * chrN_scaling) / avogadrosnumber) * (mol2umol / (cyt_vol * cum2liter))) uM; KdpH3 = 0.09 uM; CPCi_ic = (((CPC_copiespc * chrN_scaling) / avogadrosnumber) * (mol2umol / (cyt_vol * cum2liter))) uM; kcisCPC = 1.1e-07 s-1; PLK1i_frac = (1.0 - PLK1a_frac); TTK_ic = (((TTK_copiespc * chrN_scaling) / avogadrosnumber) * (mol2umol / (cyt_vol * cum2liter))) uM; NDC80_ic = ((NDC80_copiespc / avogadrosnumber) * (mol2umol / (chr_number * kin_vol * cum2liter))) uM
KdpNDC80TTK = 8.7 uM; phiNdc80 = 10; KdpNDC80pTTK = 0.21 uM; kcisTTK = 5e-05 s-1; kcatTTK = 1.5833 s-1; KmTTK = 54 uM; TTKa_frac = 0.1; TTKi_frac = (1.0 - TTKa_frac); KdSgo1 = 0.0528 uM; input = 1; output = 1; chr_number = 46
vcell_depth = 1 um; kcatPLK1 = 12 s-1; KmPLK1 = 79 uM; BUB1_ic = (((BUB1_copiespc * chrN_scaling) / avogadrosnumber) * (mol2umol / (cyt_vol * cum2liter))) uM; KdpH2ASgo1 = 0.1 uM; Ndc80_availability = 0.1; KdH3 = 0.38 uM; t_step = 10 s; alpha = 0.5; Dapp = 0.001 um2; Km_app = 10.4 uM; ki = (((Km_app * kbind) - kcatH2A) / kbind) uM
kcatH2A = 1.71 s-1; I_arms = 0.5; I_cent = 0; Havail_arms = (1.0 - I_arms); Havail_cent = (1.0 - I_cent); chr_vol = (3.1416 * ((chrW / 4.0) ^ 2.0) * chrH) um3; voxelL = 0.5 um; avogadrosnumber = 6.02214e+23 mol-1; mol2umol = 1e+06; cum2liter = 1e-15; CPC_copiespc = 399013; NDC80_copiespc = 292919
kinL = voxelL um; kin_vol = (kinH * (kinW * 2.0) * kinL) um3; KNL1_copiespc = 146459; BUB1_copiespc = 325994; SGO1_copiespc = 476121; TTK_copiespc = 149153; HASPIN_copiespc = 105676; hasL = voxelL um; has_vol = (hasH * hasW * hasL) um3; PLK1_copiespc = 1.30507e+06; max_nucleosome = 400 uM; nucleosome_acces = 0.15
L_has_x3 = (x_mid - (hasW / 2.0)) um; R_has_x4 = (x_mid + (hasW / 2.0)) um; kcatH3 = 0.467 s-1; condensation_state = 1; chrN_scaling = 0.0105989; cyt_vol = ((chrW * voxelL * chrH) - chr_vol) um3; CPCi_init_perc = 0.5; kcatCPCsub = 0.7 s-1; KmCPCsub = 22 uM; kppCPC = 0.0008 s-1; kcatTTKsub = 0.0342 s-1; kmTTKsub = 19.2 uM
edge = 0 um; delT = 17.1; max_vel = 0.0167; t_transition = 30 s; norm_x_x = exp(( - ((x_L_L - x_mid) ^ 2.0) / (2.0 * (sigma_x_X ^ 2.0)))); x_L_L = 0.3625; x_R_R = 0.9375; sigma_x_X = 0.2875; sigma_y_y = 0.15; scale_y = 0.5; y_mid = (chrH / 2.0); G_bar = ((1.0 * ((y >= kin_y1) && (y <= kin_y2))) + (exp(( - ((y - kin_y1) ^ 2.0) / (2.0 * (sigma_y_y ^ 2.0)))) * (y < kin_y1)) + (exp(( - ((y - kin_y2) ^ 2.0) / (2.0 * (sigma_y_y ^ 2.0)))) * (y > kin_y2)))